OFD1
Organism: Homo sapiens
Identifier: O75665
Protein name: Centriole and centriolar satellite protein OFD1

Regulation collected from pathway and interaction resources:
1. PRKACA (cAMP-dependent protein kinase catalytic subunit alpha) acts on OFD1 [PhosphoSite, Wang; PMID 33934390]
2. Phosphorylation at Ser735 by PRKACA [PhosphoSite]
3. Phosphorylation at Ser899 by PRKACA [PhosphoSite]
4. Binding partners, no direction known: C2CD3 [HINT, IntAct; PMID 24997988, 26496610]; CCSER2 [HPRD, SPIKE; PMID 16169070, 17145710]; CEP126 [HPRD, SPIKE; PMID 16169070, 17145710]; CEP131 [HINT, Wang; PMID 26496610, 26638075]; DYNLL1 [HINT, Wang; PMID 26496610, 26638075, 33961781, 35271311]; EIF6 [HPRD, SPIKE; PMID 16169070]; GPRASP1 [HPRD, SPIKE; PMID 16169070]; LUC7L2 [HPRD, SPIKE; PMID 16169070]; MAP1LC3B [HINT, IntAct; PMID 24089205, 33368531]; MAPRE1 [HINT, Wang; PMID 26496610, 26638075]; PCM1 [HINT, IntAct, Wang; PMID 24089205, 26496610, 26638075]; PLK1 [InnateDB, IntAct, Lit-BM-17, Wang; PMID 21988832, 26638075]; S100A6 [BioGRID, HINT; PMID 28765046, 33961781]

Intercellular roles and location: ecm, intracellular